Transport reactions in Haemonchus contortus (part 5 of 17)
Subsystem of Haecon_GEMv05, a genome-scale metabolic model of Haemonchus contortus. It holds 3575 reactions and 234 genes.

683. MAR05619
   glutamine [extracellular] + Na+ [extracellular] + serine [cytosol] => glutamine [cytosol] + Na+ [cytosol] + serine [extracellular]
   Genes: V3C99_004581
   Evidence: PMID 14770309, 14770310

684. MAR05649
   glutamine [cytosol] + methionine [extracellular] + Na+ [extracellular] => glutamine [extracellular] + methionine [cytosol] + Na+ [cytosol]
   Genes: V3C99_004581 or V3C99_007156
   Evidence: PMID 14770309, 14770310

685. MAR05620
   glutamine [extracellular] + methionine [cytosol] + Na+ [extracellular] => glutamine [cytosol] + methionine [extracellular] + Na+ [cytosol]
   Genes: V3C99_004581 or V3C99_007156
   Evidence: PMID 14770309, 14770310

686. MAR05664
   glutamine [cytosol] + Na+ [extracellular] + tryptophan [extracellular] => glutamine [extracellular] + Na+ [cytosol] + tryptophan [cytosol]
   Genes: V3C99_004581 or V3C99_007156
   Evidence: PMID 14770309, 14770310

687. MAR05621
   glutamine [extracellular] + Na+ [extracellular] + tryptophan [cytosol] => glutamine [cytosol] + Na+ [cytosol] + tryptophan [extracellular]
   Genes: V3C99_004581 or V3C99_007156
   Evidence: PMID 14770309, 14770310

688. MAR05679
   glutamine [cytosol] + Na+ [extracellular] + phenylalanine [extracellular] => glutamine [extracellular] + Na+ [cytosol] + phenylalanine [cytosol]
   Genes: V3C99_004581
   Evidence: PMID 14770309, 14770310

689. MAR05622
   glutamine [extracellular] + Na+ [extracellular] + phenylalanine [cytosol] => glutamine [cytosol] + Na+ [cytosol] + phenylalanine [extracellular]
   Genes: V3C99_004581 or V3C99_007156
   Evidence: PMID 14770309, 14770310

690. MAR05694
   glutamine [cytosol] + Na+ [extracellular] + tyrosine [extracellular] => glutamine [extracellular] + Na+ [cytosol] + tyrosine [cytosol]
   Genes: V3C99_004581
   Evidence: PMID 14770309, 14770310

691. MAR05623
   glutamine [extracellular] + Na+ [extracellular] + tyrosine [cytosol] => glutamine [cytosol] + Na+ [cytosol] + tyrosine [extracellular]
   Genes: V3C99_004581 or V3C99_007156
   Evidence: PMID 14770309, 14770310

692. MAR05709
   cysteine [extracellular] + glutamine [cytosol] + Na+ [extracellular] => cysteine [cytosol] + glutamine [extracellular] + Na+ [cytosol]
   Genes: V3C99_004581
   Evidence: PMID 14770309, 14770310

693. MAR05553
   cysteine [cytosol] + valine [extracellular] <=> cysteine [extracellular] + valine [cytosol]
   Genes: V3C99_004581 or V3C99_007156
   Evidence: PMID 14770309, 14770310

694. MAR05554
   cysteine [cytosol] + threonine [extracellular] <=> cysteine [extracellular] + threonine [cytosol]
   Genes: V3C99_004581 or V3C99_007156
   Evidence: PMID 14770309, 14770310

695. MAR05555
   cysteine [cytosol] + homoserine [extracellular] <=> cysteine [extracellular] + homoserine [cytosol]
   Genes: V3C99_004581 or V3C99_007156
   Evidence: PMID 14770309, 14770310

696. MAR05556
   cysteine [cytosol] + isoleucine [extracellular] <=> cysteine [extracellular] + isoleucine [cytosol]
   Genes: V3C99_004581 or V3C99_007156
   Evidence: PMID 14770309, 14770310

697. MAR05707
   cysteine [extracellular] + glycine [cytosol] + Na+ [extracellular] => cysteine [cytosol] + glycine [extracellular] + Na+ [cytosol]
   Genes: V3C99_004581
   Evidence: PMID 14770309, 14770310

698. MAR05594
   cysteine [cytosol] + glycine [extracellular] + Na+ [extracellular] => cysteine [extracellular] + glycine [cytosol] + Na+ [cytosol]
   Genes: V3C99_004581 or V3C99_007156
   Evidence: PMID 14770309, 14770310

699. MAR05710
   cysteine [extracellular] + Na+ [extracellular] + serine [cytosol] => cysteine [cytosol] + Na+ [cytosol] + serine [extracellular]
   Genes: V3C99_004581
   Evidence: PMID 14770309, 14770310

700. MAR05624
   cysteine [cytosol] + glutamine [extracellular] + Na+ [extracellular] => cysteine [extracellular] + glutamine [cytosol] + Na+ [cytosol]
   Genes: V3C99_004581
   Evidence: PMID 14770309, 14770310

701. MAR05711
   cysteine [extracellular] + methionine [cytosol] + Na+ [extracellular] => cysteine [cytosol] + methionine [extracellular] + Na+ [cytosol]
   Genes: V3C99_004581
   Evidence: PMID 14770309, 14770310

702. MAR05639
   cysteine [cytosol] + Na+ [extracellular] + serine [extracellular] => cysteine [extracellular] + Na+ [cytosol] + serine [cytosol]
   Genes: V3C99_004581
   Evidence: PMID 14770309, 14770310

703. MAR05712
   cysteine [extracellular] + Na+ [extracellular] + tryptophan [cytosol] => cysteine [cytosol] + Na+ [cytosol] + tryptophan [extracellular]
   Genes: V3C99_004581
   Evidence: PMID 14770309, 14770310

704. MAR05654
   cysteine [cytosol] + methionine [extracellular] + Na+ [extracellular] => cysteine [extracellular] + methionine [cytosol] + Na+ [cytosol]
   Genes: V3C99_004581 or V3C99_007156
   Evidence: PMID 14770309, 14770310

705. MAR05713
   cysteine [extracellular] + Na+ [extracellular] + phenylalanine [cytosol] => cysteine [cytosol] + Na+ [cytosol] + phenylalanine [extracellular]
   Genes: V3C99_004581
   Evidence: PMID 14770309, 14770310

706. MAR05669
   cysteine [cytosol] + Na+ [extracellular] + tryptophan [extracellular] => cysteine [extracellular] + Na+ [cytosol] + tryptophan [cytosol]
   Genes: V3C99_004581 or V3C99_007156
   Evidence: PMID 14770309, 14770310

707. MAR05714
   cysteine [extracellular] + Na+ [extracellular] + tyrosine [cytosol] => cysteine [cytosol] + Na+ [cytosol] + tyrosine [extracellular]
   Genes: V3C99_004581
   Evidence: PMID 14770309, 14770310

708. MAR05684
   cysteine [cytosol] + Na+ [extracellular] + phenylalanine [extracellular] => cysteine [extracellular] + Na+ [cytosol] + phenylalanine [cytosol]
   Genes: V3C99_004581
   Evidence: PMID 14770309, 14770310

709. MAR05715
   cysteine [extracellular] + leucine [cytosol] + Na+ [extracellular] => cysteine [cytosol] + leucine [extracellular] + Na+ [cytosol]
   Genes: V3C99_004581
   Evidence: PMID 14770309, 14770310

710. MAR05699
   cysteine [cytosol] + Na+ [extracellular] + tyrosine [extracellular] => cysteine [extracellular] + Na+ [cytosol] + tyrosine [cytosol]
   Genes: V3C99_004581
   Evidence: PMID 14770309, 14770310

711. MAR05716
   cysteine [extracellular] + Na+ [extracellular] + proline [cytosol] => cysteine [cytosol] + Na+ [cytosol] + proline [extracellular]
   Genes: V3C99_004581
   Evidence: PMID 14770309, 14770310

712. MAR05730
   cysteine [cytosol] + leucine [extracellular] + Na+ [extracellular] => cysteine [extracellular] + leucine [cytosol] + Na+ [cytosol]
   Genes: V3C99_004581
   Evidence: PMID 14770309, 14770310

713. MAR05718
   cysteine [extracellular] + Na+ [extracellular] + valine [cytosol] => cysteine [cytosol] + Na+ [cytosol] + valine [extracellular]
   Genes: V3C99_004581
   Evidence: PMID 14770309, 14770310

714. MAR05745
   cysteine [cytosol] + Na+ [extracellular] + proline [extracellular] => cysteine [extracellular] + Na+ [cytosol] + proline [cytosol]
   Genes: V3C99_004581
   Evidence: PMID 14770309, 14770310

715. MAR05719
   cysteine [extracellular] + Na+ [extracellular] + threonine [cytosol] => cysteine [cytosol] + Na+ [cytosol] + threonine [extracellular]
   Genes: V3C99_004581
   Evidence: PMID 14770309, 14770310

716. MAR05775
   cysteine [cytosol] + Na+ [extracellular] + valine [extracellular] => cysteine [extracellular] + Na+ [cytosol] + valine [cytosol]
   Genes: V3C99_004581
   Evidence: PMID 14770309, 14770310

717. MAR05720
   cysteine [extracellular] + homoserine [cytosol] + Na+ [extracellular] => cysteine [cytosol] + homoserine [extracellular] + Na+ [cytosol]
   Genes: V3C99_004581
   Evidence: PMID 14770309, 14770310

718. MAR05790
   cysteine [cytosol] + Na+ [extracellular] + threonine [extracellular] => cysteine [extracellular] + Na+ [cytosol] + threonine [cytosol]
   Genes: V3C99_004581
   Evidence: PMID 14770309, 14770310

719. MAR05721
   cysteine [extracellular] + isoleucine [cytosol] + Na+ [extracellular] => cysteine [cytosol] + isoleucine [extracellular] + Na+ [cytosol]
   Genes: V3C99_004581
   Evidence: PMID 14770309, 14770310

720. MAR05805
   cysteine [cytosol] + homoserine [extracellular] + Na+ [extracellular] => cysteine [extracellular] + homoserine [cytosol] + Na+ [cytosol]
   Genes: V3C99_004581
   Evidence: PMID 14770309, 14770310

721. MAR05867
   cysteine [extracellular] + lysine [cytosol] + Na+ [extracellular] => cysteine [cytosol] + lysine [extracellular] + Na+ [cytosol]
   Genes: V3C99_004581
   Evidence: PMID 14770309, 14770310

722. MAR05820
   cysteine [cytosol] + isoleucine [extracellular] + Na+ [extracellular] => cysteine [extracellular] + isoleucine [cytosol] + Na+ [cytosol]
   Genes: V3C99_004581
   Evidence: PMID 14770309, 14770310

723. MAR05869
   cysteine [extracellular] + Na+ [extracellular] + ornithine [cytosol] => cysteine [cytosol] + Na+ [cytosol] + ornithine [extracellular]
   Genes: V3C99_004581
   Evidence: PMID 14770309, 14770310

724. MAR05915
   cysteine [cytosol] + lysine [extracellular] => cysteine [extracellular] + lysine [cytosol]
   Genes: (V3C99_009916 or V3C99_011790) and V3C99_004581
   Evidence: PMID 14770309, 14770310

725. MAR05870
   cysteine [extracellular] + histidine [cytosol] + Na+ [extracellular] => cysteine [cytosol] + histidine [extracellular] + Na+ [cytosol]
   Genes: V3C99_004581
   Evidence: PMID 14770309, 14770310

726. MAR05947
   cysteine [cytosol] + ornithine [extracellular] => cysteine [extracellular] + ornithine [cytosol]
   Genes: (V3C99_009916 or V3C99_011790) and V3C99_004581
   Evidence: PMID 14770309, 14770310

727. MAR06377
   cysteine [extracellular] + Na+ [extracellular] => cysteine [cytosol] + Na+ [cytosol]
   Genes: V3C99_017463
   Evidence: PMID 12845534, 10823827, 11452978, 15632147

728. MAR05963
   cysteine [cytosol] + histidine [extracellular] => cysteine [extracellular] + histidine [cytosol]
   Genes: (V3C99_009916 or V3C99_011790) and V3C99_004581
   Evidence: PMID 14770309, 14770310

729. Cysteine Transport by B0At3 (MAR09876)
   chloride [extracellular] + cysteine [extracellular] + Na+ [extracellular] => chloride [cytosol] + cysteine [cytosol] + Na+ [cytosol]
   Genes: V3C99_017463

730. MAR05121
   cysteine [cytosol] => cysteine [mitochondria]
   Evidence: PMID 911815, 12930836, 16288981

731. MAR05070
   histidine [cytosol] <=> histidine [extracellular]
   Genes: V3C99_000117 or V3C99_004581 or V3C99_007156 or V3C99_011188 or V3C99_013404
   Evidence: PMID 14770310, 11004451, 15465786, 16082501, 17466261, 7718542, 10049700, 10072483, 10391915, 10574970, 11311135, 11389679, 11557028, 11564694, 11742812, 11827462, 12117417, 12824232, 14574404, 7690540, 9751058, 9759917, 12883891, 16288981, 1904693, 4424190, 6432599, 9868191

732. MAR05580
   histidine [cytosol] + lysine [extracellular] <=> histidine [extracellular] + lysine [cytosol]
   Genes: V3C99_004581 or V3C99_007156
   Evidence: PMID 14770309, 14770310

733. MAR05585
   histidine [cytosol] + ornithine [extracellular] <=> histidine [extracellular] + ornithine [cytosol]
   Genes: V3C99_004581 or V3C99_007156
   Evidence: PMID 14770309, 14770310

734. MAR05955
   glycine [cytosol] + histidine [extracellular] => glycine [extracellular] + histidine [cytosol]
   Genes: (V3C99_009916 or V3C99_011790) and V3C99_004581
   Evidence: PMID 14770309, 14770310

735. MAR05589
   glycine [extracellular] + Na+ [extracellular] + serine [cytosol] => glycine [cytosol] + Na+ [cytosol] + serine [extracellular]
   Genes: V3C99_004581 or V3C99_007156
   Evidence: PMID 14770309, 14770310

736. MAR05632
   glycine [cytosol] + Na+ [extracellular] + serine [extracellular] => glycine [extracellular] + Na+ [cytosol] + serine [cytosol]
   Genes: V3C99_004581 or V3C99_007156
   Evidence: PMID 14770309, 14770310

737. MAR05590
   glycine [extracellular] + methionine [cytosol] + Na+ [extracellular] => glycine [cytosol] + methionine [extracellular] + Na+ [cytosol]
   Genes: V3C99_004581 or V3C99_007156
   Evidence: PMID 14770309, 14770310

738. MAR05647
   glycine [cytosol] + methionine [extracellular] + Na+ [extracellular] => glycine [extracellular] + methionine [cytosol] + Na+ [cytosol]
   Genes: V3C99_004581 or V3C99_007156
   Evidence: PMID 14770309, 14770310

739. MAR05591
   glycine [extracellular] + Na+ [extracellular] + tryptophan [cytosol] => glycine [cytosol] + Na+ [cytosol] + tryptophan [extracellular]
   Genes: V3C99_004581 or V3C99_007156
   Evidence: PMID 14770309, 14770310

740. MAR05662
   glycine [cytosol] + Na+ [extracellular] + tryptophan [extracellular] => glycine [extracellular] + Na+ [cytosol] + tryptophan [cytosol]
   Genes: V3C99_004581 or V3C99_007156
   Evidence: PMID 14770309, 14770310

741. MAR05592
   glycine [extracellular] + Na+ [extracellular] + phenylalanine [cytosol] => glycine [cytosol] + Na+ [cytosol] + phenylalanine [extracellular]
   Genes: V3C99_004581 or V3C99_007156
   Evidence: PMID 14770309, 14770310

742. MAR05677
   glycine [cytosol] + Na+ [extracellular] + phenylalanine [extracellular] => glycine [extracellular] + Na+ [cytosol] + phenylalanine [cytosol]
   Genes: V3C99_004581
   Evidence: PMID 14770309, 14770310

743. MAR05593
   glycine [extracellular] + Na+ [extracellular] + tyrosine [cytosol] => glycine [cytosol] + Na+ [cytosol] + tyrosine [extracellular]
   Genes: V3C99_004581 or V3C99_007156
   Evidence: PMID 14770309, 14770310

744. MAR05692
   glycine [cytosol] + Na+ [extracellular] + tyrosine [extracellular] => glycine [extracellular] + Na+ [cytosol] + tyrosine [cytosol]
   Genes: V3C99_004581
   Evidence: PMID 14770309, 14770310

745. MAR05595
   glycine [extracellular] + leucine [cytosol] + Na+ [extracellular] => glycine [cytosol] + leucine [extracellular] + Na+ [cytosol]
   Genes: V3C99_004581 or V3C99_007156
   Evidence: PMID 14770309, 14770310

746. MAR05722
   glycine [cytosol] + leucine [extracellular] + Na+ [extracellular] => glycine [extracellular] + leucine [cytosol] + Na+ [cytosol]
   Genes: V3C99_004581
   Evidence: PMID 14770309, 14770310

747. MAR05596
   glycine [extracellular] + Na+ [extracellular] + proline [cytosol] => glycine [cytosol] + Na+ [cytosol] + proline [extracellular]
   Genes: V3C99_004581 or V3C99_007156
   Evidence: PMID 14770309, 14770310

748. MAR05737
   glycine [cytosol] + Na+ [extracellular] + proline [extracellular] => glycine [extracellular] + Na+ [cytosol] + proline [cytosol]
   Genes: V3C99_004581
   Evidence: PMID 14770309, 14770310

749. MAR05598
   glycine [extracellular] + Na+ [extracellular] + valine [cytosol] => glycine [cytosol] + Na+ [cytosol] + valine [extracellular]
   Genes: V3C99_004581 or V3C99_007156
   Evidence: PMID 14770309, 14770310

750. MAR05767
   glycine [cytosol] + Na+ [extracellular] + valine [extracellular] => glycine [extracellular] + Na+ [cytosol] + valine [cytosol]
   Genes: V3C99_004581
   Evidence: PMID 14770309, 14770310

751. MAR05599
   glycine [extracellular] + Na+ [extracellular] + threonine [cytosol] => glycine [cytosol] + Na+ [cytosol] + threonine [extracellular]
   Genes: V3C99_004581 or V3C99_007156
   Evidence: PMID 14770309, 14770310

752. MAR05782
   glycine [cytosol] + Na+ [extracellular] + threonine [extracellular] => glycine [extracellular] + Na+ [cytosol] + threonine [cytosol]
   Genes: V3C99_004581
   Evidence: PMID 14770309, 14770310

753. MAR05600
   glycine [extracellular] + homoserine [cytosol] + Na+ [extracellular] => glycine [cytosol] + homoserine [extracellular] + Na+ [cytosol]
   Genes: V3C99_004581 or V3C99_007156
   Evidence: PMID 14770309, 14770310

754. MAR05797
   glycine [cytosol] + homoserine [extracellular] + Na+ [extracellular] => glycine [extracellular] + homoserine [cytosol] + Na+ [cytosol]
   Genes: V3C99_004581
   Evidence: PMID 14770309, 14770310

755. MAR05601
   glycine [extracellular] + isoleucine [cytosol] + Na+ [extracellular] => glycine [cytosol] + isoleucine [extracellular] + Na+ [cytosol]
   Genes: V3C99_004581 or V3C99_007156
   Evidence: PMID 14770309, 14770310

756. MAR05812
   glycine [cytosol] + isoleucine [extracellular] + Na+ [extracellular] => glycine [extracellular] + isoleucine [cytosol] + Na+ [cytosol]
   Genes: V3C99_004581
   Evidence: PMID 14770309, 14770310

757. MAR05827
   glycine [extracellular] + lysine [cytosol] + Na+ [extracellular] => glycine [cytosol] + lysine [extracellular] + Na+ [cytosol]
   Genes: V3C99_004581
   Evidence: PMID 14770309, 14770310

758. MAR05907
   glycine [cytosol] + lysine [extracellular] => glycine [extracellular] + lysine [cytosol]
   Genes: (V3C99_009916 or V3C99_011790) and V3C99_004581
   Evidence: PMID 14770309, 14770310

759. MAR05829
   glycine [extracellular] + Na+ [extracellular] + ornithine [cytosol] => glycine [cytosol] + Na+ [cytosol] + ornithine [extracellular]
   Genes: V3C99_004581
   Evidence: PMID 14770309, 14770310

760. MAR05939
   glycine [cytosol] + ornithine [extracellular] => glycine [extracellular] + ornithine [cytosol]
   Genes: (V3C99_009916 or V3C99_011790) and V3C99_004581
   Evidence: PMID 14770309, 14770310

761. MAR05830
   glycine [extracellular] + histidine [cytosol] + Na+ [extracellular] => glycine [cytosol] + histidine [extracellular] + Na+ [cytosol]
   Genes: V3C99_004581
   Evidence: PMID 14770309, 14770310

762. MAR07737
   ATP [cytosol] + 3 glycine [cytosol] + H2O [cytosol] => ADP [cytosol] + 3 glycine [extracellular] + H+ [cytosol] + Pi [cytosol]
   Genes: V3C99_000700

763. MAR06371
   glycine [extracellular] + H+ [extracellular] => glycine [cytosol] + H+ [cytosol]
   Genes: V3C99_000117
   Evidence: PMID 12748860

764. MAR03848
   glycine [cytosol] <=> glycine [peroxisome]

765. Transport of Glycine   via Proton Symport, Reversible, Lysosomal (MAR01386), EC 2.7.1.31
   glycine [lysosome] + H+ [lysosome] <=> glycine [cytosol] + H+ [cytosol]
   Genes: V3C99_000117
   Evidence: PMID 11390972, 11959859

766. Secretion of Glycine  via Secretory Vesicle (ATP Driven) (MAR01396)
   ATP [cytosol] + glycine [cytosol] + H2O [cytosol] => ADP [cytosol] + glycine [extracellular] + H+ [cytosol] + Pi [cytosol]
   Genes: V3C99_000700
   Evidence: PMID 12750892, 15383652

767. Hydrolysis of Glycylycine for Uptake (MAR06898)
   H2O + Glycyl-Glycine <=> 2 glycine  (cytosol)
   Genes: V3C99_015651 or V3C99_017660
   Evidence: PMID 6993048, 4652039, 4919261, 20178671, 12473676

768. Hydrolysis of Glycylproline (MAR07193)
   H2O + L-Prolinylglycine <=> glycine + proline  (cytosol)
   Genes: V3C99_003364 or V3C99_003365
   Evidence: PMID 15552267

769. Hydrolysis of Leucylglycine (MAR08979)
   H2O + Leucyl-Glycine <=> glycine + leucine  (cytosol)
   Note: most probable reaction. added during gap filling.

770. Hydrolysis of Glycylleucine (MAR11411)
   H2O + Glycylleucine <=> glycine + leucine  (cytosol)
   Genes: V3C99_015651 or V3C99_017660
   Evidence: PMID 4074331, 964683

771. Hydrolysis of Prolylglycine (MAR11414)
   H2O + Glycylproline <=> glycine + proline  (cytosol)
   Genes: V3C99_003364 or V3C99_003365
   Evidence: PMID 14580160, 2317925, 18340504, 5817414

772. MAR05506
   proline [cytosol] + serine [extracellular] <=> proline [extracellular] + serine [cytosol]
   Genes: V3C99_004581 or V3C99_007156
   Evidence: PMID 14770309, 14770310

773. MAR05517
   methionine [cytosol] + proline [extracellular] <=> methionine [extracellular] + proline [cytosol]
   Genes: V3C99_004581 or V3C99_007156
   Evidence: PMID 14770309, 14770310

774. MAR05324
   methionine [extracellular] + Na+ [extracellular] => methionine [cytosol] + Na+ [cytosol]
   Genes: V3C99_017463
   Evidence: PMID 12845534

775. MAR05073
   methionine [cytosol] => methionine [extracellular]
   Genes: V3C99_000117 or V3C99_004581 or V3C99_007156 or V3C99_011188 or V3C99_013404
   Evidence: PMID 12930836, 16288981, 911815, 10049700, 10574970, 11389679, 11557028, 11564694, 12824232, 14574404

776. MAR05500
   methionine [cytosol] + serine [extracellular] <=> methionine [extracellular] + serine [cytosol]
   Genes: V3C99_004581 or V3C99_007156
   Evidence: PMID 14770309, 14770310

777. MAR05512
   methionine [cytosol] + tryptophan [extracellular] <=> methionine [extracellular] + tryptophan [cytosol]
   Genes: V3C99_004581 or V3C99_007156
   Evidence: PMID 14770309, 14770310

778. MAR05513
   methionine [cytosol] + phenylalanine [extracellular] <=> methionine [extracellular] + phenylalanine [cytosol]
   Genes: V3C99_004581 or V3C99_007156
   Evidence: PMID 14770309, 14770310

779. MAR05514
   methionine [cytosol] + tyrosine [extracellular] <=> methionine [extracellular] + tyrosine [cytosol]
   Genes: V3C99_004581 or V3C99_007156
   Evidence: PMID 14770309, 14770310

780. MAR05516
   leucine [cytosol] + methionine [extracellular] <=> leucine [extracellular] + methionine [cytosol]
   Genes: V3C99_004581 or V3C99_007156
   Evidence: PMID 14770309, 14770310

781. MAR05505
   leucine [cytosol] + serine [extracellular] <=> leucine [extracellular] + serine [cytosol]
   Genes: V3C99_004581 or V3C99_007156
   Evidence: PMID 14770309, 14770310

782. MAR05526
   leucine [cytosol] + tryptophan [extracellular] <=> leucine [extracellular] + tryptophan [cytosol]
   Genes: V3C99_004581 or V3C99_007156
   Evidence: PMID 14770309, 14770310

783. MAR05535
   leucine [cytosol] + phenylalanine [extracellular] <=> leucine [extracellular] + phenylalanine [cytosol]
   Genes: V3C99_004581 or V3C99_007156
   Evidence: PMID 14770309, 14770310

784. MAR05543
   leucine [cytosol] + tyrosine [extracellular] <=> leucine [extracellular] + tyrosine [cytosol]
   Genes: V3C99_004581 or V3C99_007156
   Evidence: PMID 14770309, 14770310

785. MAR05557
   leucine [cytosol] + proline [extracellular] <=> leucine [extracellular] + proline [cytosol]
   Genes: V3C99_004581 or V3C99_007156
   Evidence: PMID 14770309, 14770310

786. MAR05559
   leucine [cytosol] + valine [extracellular] <=> leucine [extracellular] + valine [cytosol]
   Genes: V3C99_004581 or V3C99_007156
   Evidence: PMID 14770309, 14770310

787. MAR05560
   leucine [cytosol] + threonine [extracellular] <=> leucine [extracellular] + threonine [cytosol]
   Genes: V3C99_004581 or V3C99_007156
   Evidence: PMID 14770309, 14770310

788. MAR05561
   homoserine [cytosol] + leucine [extracellular] <=> homoserine [extracellular] + leucine [cytosol]
   Genes: V3C99_004581 or V3C99_007156
   Evidence: PMID 14770309, 14770310

789. MAR05510
   homoserine [cytosol] + serine [extracellular] <=> homoserine [extracellular] + serine [cytosol]
   Genes: V3C99_004581 or V3C99_007156
   Evidence: PMID 14770309, 14770310

790. MAR05521
   homoserine [cytosol] + methionine [extracellular] <=> homoserine [extracellular] + methionine [cytosol]
   Genes: V3C99_004581 or V3C99_007156
   Evidence: PMID 14770309, 14770310

791. MAR05531
   homoserine [cytosol] + tryptophan [extracellular] <=> homoserine [extracellular] + tryptophan [cytosol]
   Genes: V3C99_004581 or V3C99_007156
   Evidence: PMID 14770309, 14770310

792. MAR05540
   homoserine [cytosol] + phenylalanine [extracellular] <=> homoserine [extracellular] + phenylalanine [cytosol]
   Genes: V3C99_004581 or V3C99_007156
   Evidence: PMID 14770309, 14770310

793. MAR05548
   homoserine [cytosol] + tyrosine [extracellular] <=> homoserine [extracellular] + tyrosine [cytosol]
   Genes: V3C99_004581 or V3C99_007156
   Evidence: PMID 14770309, 14770310

794. MAR05566
   homoserine [cytosol] + proline [extracellular] <=> homoserine [extracellular] + proline [cytosol]
   Genes: V3C99_004581 or V3C99_007156
   Evidence: PMID 14770309, 14770310

795. MAR05573
   homoserine [cytosol] + valine [extracellular] <=> homoserine [extracellular] + valine [cytosol]
   Genes: V3C99_004581 or V3C99_007156
   Evidence: PMID 14770309, 14770310

796. MAR05575
   homoserine [cytosol] + threonine [extracellular] <=> homoserine [extracellular] + threonine [cytosol]
   Genes: V3C99_004581 or V3C99_007156
   Evidence: PMID 14770309, 14770310

797. MAR05577
   homoserine [cytosol] + isoleucine [extracellular] <=> homoserine [extracellular] + isoleucine [cytosol]
   Genes: V3C99_004581 or V3C99_007156
   Evidence: PMID 14770309, 14770310

798. MAR05799
   glutamine [cytosol] + homoserine [extracellular] + Na+ [extracellular] => glutamine [extracellular] + homoserine [cytosol] + Na+ [cytosol]
   Genes: V3C99_004581
   Evidence: PMID 14770309, 14770310

799. MAR05625
   glutamine [extracellular] + leucine [cytosol] + Na+ [extracellular] => glutamine [cytosol] + leucine [extracellular] + Na+ [cytosol]
   Genes: V3C99_004581 or V3C99_007156
   Evidence: PMID 14770309, 14770310

800. MAR05724
   glutamine [cytosol] + leucine [extracellular] + Na+ [extracellular] => glutamine [extracellular] + leucine [cytosol] + Na+ [cytosol]
   Genes: V3C99_004581
   Evidence: PMID 14770309, 14770310

801. MAR05626
   glutamine [extracellular] + Na+ [extracellular] + proline [cytosol] => glutamine [cytosol] + Na+ [cytosol] + proline [extracellular]
   Genes: V3C99_004581 or V3C99_007156
   Evidence: PMID 14770309, 14770310

802. MAR05739
   glutamine [cytosol] + Na+ [extracellular] + proline [extracellular] => glutamine [extracellular] + Na+ [cytosol] + proline [cytosol]
   Genes: V3C99_004581
   Evidence: PMID 14770309, 14770310

803. MAR05628
   glutamine [extracellular] + Na+ [extracellular] + valine [cytosol] => glutamine [cytosol] + Na+ [cytosol] + valine [extracellular]
   Genes: V3C99_004581 or V3C99_007156
   Evidence: PMID 14770309, 14770310

804. MAR05769
   glutamine [cytosol] + Na+ [extracellular] + valine [extracellular] => glutamine [extracellular] + Na+ [cytosol] + valine [cytosol]
   Genes: V3C99_004581
   Evidence: PMID 14770309, 14770310

805. MAR05629
   glutamine [extracellular] + Na+ [extracellular] + threonine [cytosol] => glutamine [cytosol] + Na+ [cytosol] + threonine [extracellular]
   Genes: V3C99_004581
   Evidence: PMID 14770309, 14770310

806. MAR05784
   glutamine [cytosol] + Na+ [extracellular] + threonine [extracellular] => glutamine [extracellular] + Na+ [cytosol] + threonine [cytosol]
   Genes: V3C99_004581
   Evidence: PMID 14770309, 14770310

807. MAR05630
   glutamine [extracellular] + homoserine [cytosol] + Na+ [extracellular] => glutamine [cytosol] + homoserine [extracellular] + Na+ [cytosol]
   Genes: V3C99_004581 or V3C99_007156
   Evidence: PMID 14770309, 14770310

808. MAR05814
   glutamine [cytosol] + isoleucine [extracellular] + Na+ [extracellular] => glutamine [extracellular] + isoleucine [cytosol] + Na+ [cytosol]
   Genes: V3C99_004581
   Evidence: PMID 14770309, 14770310

809. MAR05631
   glutamine [extracellular] + isoleucine [cytosol] + Na+ [extracellular] => glutamine [cytosol] + isoleucine [extracellular] + Na+ [cytosol]
   Genes: V3C99_004581 or V3C99_007156
   Evidence: PMID 14770309, 14770310

810. MAR05909
   glutamine [cytosol] + lysine [extracellular] => glutamine [extracellular] + lysine [cytosol]
   Genes: (V3C99_009916 or V3C99_011790) and V3C99_004581
   Evidence: PMID 14770309, 14770310

811. MAR05837
   glutamine [extracellular] + lysine [cytosol] + Na+ [extracellular] => glutamine [cytosol] + lysine [extracellular] + Na+ [cytosol]
   Genes: V3C99_004581
   Evidence: PMID 14770309, 14770310

812. MAR05941
   glutamine [cytosol] + ornithine [extracellular] => glutamine [extracellular] + ornithine [cytosol]
   Genes: (V3C99_009916 or V3C99_011790) and V3C99_004581
   Evidence: PMID 14770309, 14770310

813. MAR05839
   glutamine [extracellular] + Na+ [extracellular] + ornithine [cytosol] => glutamine [cytosol] + Na+ [cytosol] + ornithine [extracellular]
   Genes: V3C99_004581
   Evidence: PMID 14770309, 14770310

814. MAR05957
   glutamine [cytosol] + histidine [extracellular] => glutamine [extracellular] + histidine [cytosol]
   Genes: (V3C99_009916 or V3C99_011790) and V3C99_004581
   Evidence: PMID 14770309, 14770310

815. MAR05840
   glutamine [extracellular] + histidine [cytosol] + Na+ [extracellular] => glutamine [cytosol] + histidine [extracellular] + Na+ [cytosol]
   Genes: V3C99_004581
   Evidence: PMID 14770309, 14770310

816. MAR05101
   glutamine [cytosol] + H+ [inner mitochondria] => glutamine [mitochondria] + H+ [mitochondria]
   Evidence: PMID 11004451, 2015813

817. MAR05102
   glutamine [mitochondria] + H+ [inner mitochondria] => glutamine [cytosol] + H+ [mitochondria]

818. L-Glutamine Transport via Electroneutral Transporter (MAR01381)
   glutamine [cytosol] => glutamine [mitochondria]

819. MAR05958
   histidine [extracellular] + serine [cytosol] => histidine [cytosol] + serine [extracellular]
   Genes: (V3C99_009916 or V3C99_011790) and V3C99_004581
   Evidence: PMID 14770309, 14770310

820. MAR05845
   histidine [cytosol] + Na+ [extracellular] + serine [extracellular] => histidine [extracellular] + Na+ [cytosol] + serine [cytosol]
   Genes: V3C99_004581
   Evidence: PMID 14770309, 14770310

821. MAR05959
   histidine [extracellular] + methionine [cytosol] => histidine [cytosol] + methionine [extracellular]
   Genes: (V3C99_009916 or V3C99_011790) and V3C99_004581
   Evidence: PMID 14770309, 14770310

822. MAR05850
   histidine [cytosol] + methionine [extracellular] + Na+ [extracellular] => histidine [extracellular] + methionine [cytosol] + Na+ [cytosol]
   Genes: V3C99_004581
   Evidence: PMID 14770309, 14770310

823. MAR05960
   histidine [extracellular] + tryptophan [cytosol] => histidine [cytosol] + tryptophan [extracellular]
   Genes: (V3C99_009916 or V3C99_011790) and V3C99_004581
   Evidence: PMID 14770309, 14770310

824. MAR05855
   histidine [cytosol] + Na+ [extracellular] + tryptophan [extracellular] => histidine [extracellular] + Na+ [cytosol] + tryptophan [cytosol]
   Genes: V3C99_004581
   Evidence: PMID 14770309, 14770310

825. MAR05961
   histidine [extracellular] + phenylalanine [cytosol] => histidine [cytosol] + phenylalanine [extracellular]
   Genes: (V3C99_009916 or V3C99_011790) and V3C99_004581
   Evidence: PMID 14770309, 14770310

826. MAR05860
   histidine [cytosol] + Na+ [extracellular] + phenylalanine [extracellular] => histidine [extracellular] + Na+ [cytosol] + phenylalanine [cytosol]
   Genes: V3C99_004581
   Evidence: PMID 14770309, 14770310

827. MAR05962
   histidine [extracellular] + tyrosine [cytosol] => histidine [cytosol] + tyrosine [extracellular]
   Genes: (V3C99_009916 or V3C99_011790) and V3C99_004581
   Evidence: PMID 14770309, 14770310

828. MAR05865
   histidine [cytosol] + Na+ [extracellular] + tyrosine [extracellular] => histidine [extracellular] + Na+ [cytosol] + tyrosine [cytosol]
   Genes: V3C99_004581
   Evidence: PMID 14770309, 14770310

829. MAR05964
   histidine [extracellular] + leucine [cytosol] => histidine [cytosol] + leucine [extracellular]
   Genes: (V3C99_009916 or V3C99_011790) and V3C99_004581
   Evidence: PMID 14770309, 14770310

830. MAR05875
   histidine [cytosol] + leucine [extracellular] + Na+ [extracellular] => histidine [extracellular] + leucine [cytosol] + Na+ [cytosol]
   Genes: V3C99_004581
   Evidence: PMID 14770309, 14770310

831. MAR05965
   histidine [extracellular] + proline [cytosol] => histidine [cytosol] + proline [extracellular]
   Genes: (V3C99_009916 or V3C99_011790) and V3C99_004581
   Evidence: PMID 14770309, 14770310

832. MAR05880
   histidine [cytosol] + Na+ [extracellular] + proline [extracellular] => histidine [extracellular] + Na+ [cytosol] + proline [cytosol]
   Genes: V3C99_004581
   Evidence: PMID 14770309, 14770310

833. MAR05967
   histidine [extracellular] + valine [cytosol] => histidine [cytosol] + valine [extracellular]
   Genes: (V3C99_009916 or V3C99_011790) and V3C99_004581
   Evidence: PMID 14770309, 14770310

834. MAR05890
   histidine [cytosol] + Na+ [extracellular] + valine [extracellular] => histidine [extracellular] + Na+ [cytosol] + valine [cytosol]
   Genes: V3C99_004581
   Evidence: PMID 14770309, 14770310

835. MAR05968
   histidine [extracellular] + threonine [cytosol] => histidine [cytosol] + threonine [extracellular]
   Genes: (V3C99_009916 or V3C99_011790) and V3C99_004581
   Evidence: PMID 14770309, 14770310

836. MAR05895
   histidine [cytosol] + Na+ [extracellular] + threonine [extracellular] => histidine [extracellular] + Na+ [cytosol] + threonine [cytosol]
   Genes: V3C99_004581
   Evidence: PMID 14770309, 14770310

837. MAR05969
   histidine [extracellular] + homoserine [cytosol] => histidine [cytosol] + homoserine [extracellular]
   Genes: (V3C99_009916 or V3C99_011790) and V3C99_004581
   Evidence: PMID 14770309, 14770310

838. MAR05900
   histidine [cytosol] + homoserine [extracellular] + Na+ [extracellular] => histidine [extracellular] + homoserine [cytosol] + Na+ [cytosol]
   Genes: V3C99_004581
   Evidence: PMID 14770309, 14770310

839. MAR05970
   histidine [extracellular] + isoleucine [cytosol] => histidine [cytosol] + isoleucine [extracellular]
   Genes: (V3C99_009916 or V3C99_011790) and V3C99_004581
   Evidence: PMID 14770309, 14770310

840. MAR05905
   histidine [cytosol] + isoleucine [extracellular] + Na+ [extracellular] => histidine [extracellular] + isoleucine [cytosol] + Na+ [cytosol]
   Genes: V3C99_004581
   Evidence: PMID 14770309, 14770310

841. MAR05511
   isoleucine [cytosol] + serine [extracellular] <=> isoleucine [extracellular] + serine [cytosol]
   Genes: V3C99_004581 or V3C99_007156
   Evidence: PMID 14770309, 14770310

842. MAR05522
   isoleucine [cytosol] + methionine [extracellular] <=> isoleucine [extracellular] + methionine [cytosol]
   Genes: V3C99_004581 or V3C99_007156
   Evidence: PMID 14770309, 14770310

843. MAR05532
   isoleucine [cytosol] + tryptophan [extracellular] <=> isoleucine [extracellular] + tryptophan [cytosol]
   Genes: V3C99_004581 or V3C99_007156
   Evidence: PMID 14770309, 14770310

844. MAR05541
   isoleucine [cytosol] + phenylalanine [extracellular] <=> isoleucine [extracellular] + phenylalanine [cytosol]
   Genes: V3C99_004581 or V3C99_007156
   Evidence: PMID 14770309, 14770310

845. MAR05549
   isoleucine [cytosol] + tyrosine [extracellular] <=> isoleucine [extracellular] + tyrosine [cytosol]
   Genes: V3C99_004581 or V3C99_007156
   Evidence: PMID 14770309, 14770310

846. MAR05562
   isoleucine [cytosol] + leucine [extracellular] <=> isoleucine [extracellular] + leucine [cytosol]
   Genes: V3C99_004581 or V3C99_007156
   Evidence: PMID 14770309, 14770310

847. MAR05567
   isoleucine [cytosol] + proline [extracellular] <=> isoleucine [extracellular] + proline [cytosol]
   Genes: V3C99_004581 or V3C99_007156
   Evidence: PMID 14770309, 14770310

848. MAR05574
   isoleucine [cytosol] + valine [extracellular] <=> isoleucine [extracellular] + valine [cytosol]
   Genes: V3C99_004581 or V3C99_007156
   Evidence: PMID 14770309, 14770310

849. MAR05576
   isoleucine [cytosol] + threonine [extracellular] <=> isoleucine [extracellular] + threonine [cytosol]
   Genes: V3C99_004581 or V3C99_007156
   Evidence: PMID 14770309, 14770310

850. MAR05815
   isoleucine [extracellular] + Na+ [extracellular] + serine [cytosol] => isoleucine [cytosol] + Na+ [cytosol] + serine [extracellular]
   Genes: V3C99_004581
   Evidence: PMID 14770309, 14770310

851. MAR05646
   isoleucine [cytosol] + Na+ [extracellular] + serine [extracellular] => isoleucine [extracellular] + Na+ [cytosol] + serine [cytosol]
   Genes: V3C99_004581 or V3C99_007156
   Evidence: PMID 14770309, 14770310

852. MAR05816
   isoleucine [extracellular] + methionine [cytosol] + Na+ [extracellular] => isoleucine [cytosol] + methionine [extracellular] + Na+ [cytosol]
   Genes: V3C99_004581
   Evidence: PMID 14770309, 14770310

853. MAR05661
   isoleucine [cytosol] + methionine [extracellular] + Na+ [extracellular] => isoleucine [extracellular] + methionine [cytosol] + Na+ [cytosol]
   Genes: V3C99_004581 or V3C99_007156
   Evidence: PMID 14770309, 14770310

854. MAR05817
   isoleucine [extracellular] + Na+ [extracellular] + tryptophan [cytosol] => isoleucine [cytosol] + Na+ [cytosol] + tryptophan [extracellular]
   Genes: V3C99_004581
   Evidence: PMID 14770309, 14770310

855. MAR05676
   isoleucine [cytosol] + Na+ [extracellular] + tryptophan [extracellular] => isoleucine [extracellular] + Na+ [cytosol] + tryptophan [cytosol]
   Genes: V3C99_004581 or V3C99_007156
   Evidence: PMID 14770309, 14770310

856. MAR05818
   isoleucine [extracellular] + Na+ [extracellular] + phenylalanine [cytosol] => isoleucine [cytosol] + Na+ [cytosol] + phenylalanine [extracellular]
   Genes: V3C99_004581
   Evidence: PMID 14770309, 14770310

857. MAR05691
   isoleucine [cytosol] + Na+ [extracellular] + phenylalanine [extracellular] => isoleucine [extracellular] + Na+ [cytosol] + phenylalanine [cytosol]
   Genes: V3C99_004581
   Evidence: PMID 14770309, 14770310